Neurokinin A-TACR2 complex
Homo sapiens, CORUM

Protachykinin-1 is post-translationally cleaved into several chains, the peptide in this complex is neurokinin A.

Functions: G protein-coupled receptor signaling pathway; tachykinin receptor signaling pathway
Cell line: HEK293 cells
Purification: fluorescent resonance energy transfer
Reference: PMID 17402972

Subunits (2):
- TAC1 (tachykinin precursor 1): Protachykinin-1
- TACR2 (tachykinin receptor 2): Substance-K receptor
